# 2',4',6'-Trihydroxy-3'-formyldihydrochalcone
KEGG compound C09975

Properties
* Formula: C16H14O5
* Exact mass: 286.0841
* Mol weight: 286.28

Classification
* Lipids > PK  Polyketides > PK12 Flavonoids > PK1212 Chalcones and dihydrochalcones
* Phytochemical compounds > Flavonoids > Flavonoids > Dihydrochalcones

Cross-references
* CAS: 135383-81-2
* PubChem: 12161
* ChEBI: 28150
* LIPIDMAPS: LMPK12120487
* KNApSAcK: C00007994
* J-GLOBAL: J640.355G
